MNXR120098: reaction in the MetaNetX namespace

Reaction: copper-complexed cysteinyltyrosyl radical cofactor = [Protein]-L-cysteine + Protein tyrosine
Not balanced or not checked.
Compounds:
- copper-complexed cysteinyltyrosyl radical cofactor (MNXM47634; metacycM:CPD-12146), C12H11N2O3S*4, charge 0, SMILES [*]N[C@@H](CSC1=C([O])C=CC(C[C@H](N[*])C([*])=O)=C1)C([*])=O
- [Protein]-L-cysteine (MNXM73306; keggC:C02743), C4H6N2O2S*2, charge 0, SMILES [*]NC(=O)[C@H](CS)NC([*])=O
- Protein tyrosine (MNXM7713; keggC:C00585), C10H10N2O3*2, charge 0, SMILES [*]NC(=O)[C@H](CC1=CC=C(O)C=C1)NC([*])=O

The same reaction in each source database:
- MetaCyc RXN-16451: a [protein]-L-tyrosine + a [protein]-L-cysteine = copper-complexed cysteinyltyrosyl radical cofactor
